One subsystem of Kulyashov2020 - Genome-Scale Metabolic Model for Geobacillus icigianus (BioModels BIOMD0000001091), a genome-scale metabolic model of Geobacillus icigianus: 3 reactions and 4 genes.
The model assigns no subsystems; reactions are grouped by the KEGG pathway of their KEGG reaction, so a group may be only a fragment of its pathway.

reaction | equation | compartment | EC | gene rule | PMID
rxn07680 | 3-Hydroxy-OPC8-CoA + NAD <=> 3-Oxo-OPC8-CoA + H+ + NADH | cytosol | 1.1.1.211, 1.1.1.35 | EP10_12560 and EP10_03770 and KFX35510.1 and EP10_17485 | -
rxn07688 | 3-Hydroxy-OPC4-CoA + NAD <=> 3-Oxo-OPC4-CoA + H+ + NADH | cytosol | 1.1.1.211, 1.1.1.35 | EP10_12560 and EP10_03770 and KFX35510.1 and EP10_17485 | -
rxn07684 | 3-Hydroxy-OPC6-CoA + NAD <=> 3-Oxo-OPC6-CoA + H+ + NADH | cytosol | 1.1.1.211, 1.1.1.35 | EP10_12560 and KFX35510.1 and EP10_03770 and EP10_17485 | -

Genes: EP10_12560, EP10_03770, KFX35510.1, EP10_17485

Subsystem: alpha-Linolenic acid metabolism